MNXR183898: amine sulfotransferase

Reaction: adenosine 3',5'-bisphosphate + Sulfamates = 3'-phosphoadenylyl sulfate + Primary-Amines
Not balanced or not checked.
EC numbers: 2.8.2.3 (amine sulfotransferase)

The same reaction in each source database:
- ModelSEED rxn41179: 3-phosphoadenylylsulfate + Primary-Amines = Adenosine 3-5-bisphosphate + 2 H+ + Sulfamates
